EC 3.2.2.26: futalosine hydrolase (BRENDA)
Reaction: futalosine + H2O = dehypoxanthine futalosine + hypoxanthine
Class: Hydrolases > Glycosylases > Hydrolysing N-glycosyl compounds
Synonyms: 5'-methylthioadenosine nucleosidase, futalosine hydrolase, futalosine nucleosidase, MqnB, MTAN, TTHA0556
BRENDA pathways: 1,4-dihydroxy-6-naphthoate biosynthesis
KEGG pathways: Biosynthesis of secondary metabolites; Ubiquinone and other terpenoid-quinone biosynthesis
MetaCyc pathways: 1,4-dihydroxy-6-naphthoate biosynthesis I; 1,4-dihydroxy-6-naphthoate biosynthesis II

Protein in Campylobacter jejuni subsp. jejuni: pfs (Q0PC20) [Ducati 2018]
Substrates and products in Campylobacter jejuni subsp. jejuni: 5'-deoxyadenosine + H2O -> ? [Ducati 2018]; 5'-methylthioadenosine + H2O -> ? [Ducati 2018]; 6-amino-6-deoxyfutalosine + H2O -> dehypoxanthine futalosine + adenine [Ducati 2018]; adenosine + H2O -> ? [Ducati 2018]; S-5'-adenosyl-L-homocysteine + H2O -> ? [Ducati 2018]
Inhibitors (-) in Campylobacter jejuni subsp. jejuni: (2R)-2-[[(4-amino-5,7a-dihydro-4aH-pyrrolo[3,2-d]pyrimidin-7-yl)methyl]amino]-3-(methylsulfanyl)propan-1-ol [Ducati 2018]; (2R)-2-[[(4-amino-5,7a-dihydro-4aH-pyrrolo[3,2-d]pyrimidin-7-yl)methyl]amino]-3-[(pyrazin-2-yl)sulfanyl]propan-1-ol [Ducati 2018]; (2S)-2-[[(4-amino-5,7a-dihydro-4aH-pyrrolo[3,2-d]pyrimidin-7-yl)methyl]amino]octan-1-ol [Ducati 2018]; (2S,3S,4R,5S)-2-(4-amino-5,7a-dihydro-4aH-pyrrolo[3,2-d]pyrimidin-7-yl)-5-[(methylsulfanyl)methyl]pyrrolidine-3,4-diol [Ducati 2018]; (2S,3S,4R,5S)-2-(4-amino-5,7a-dihydro-4aH-pyrrolo[3,2-d]pyrimidin-7-yl)-5-[[(4-chlorophenyl)sulfanyl]methyl]pyrrolidine-3,4-diol [Ducati 2018]; (2S,3S,4R,5S)-2-(4-amino-5,7a-dihydro-4aH-pyrrolo[3,2-d]pyrimidin-7-yl)-5-[[(naphthalen-1-yl)sulfanyl]methyl]pyrrolidine-3,4-diol [Ducati 2018]; (3R,4R)-1-[(4-amino-5,7a-dihydro-4aH-pyrrolo[3,2-d]pyrimidin-7-yl)methyl]-4-(hydroxymethyl)pyrrolidin-3-ol [Ducati 2018]; (3R,4S)-1-[(4-amino-5,7a-dihydro-4aH-pyrrolo[3,2-d]pyrimidin-7-yl)methyl]-4-(adamant-1-yl)sulfanyl]methyl]pyrrolidin-3-ol [Ducati 2018]; (3R,4S)-1-[(4-amino-5,7a-dihydro-4aH-pyrrolo[3,2-d]pyrimidin-7-yl)methyl]-4-([[2-(2-hydroxyethoxy)ethyl]sulfanyl]methyl)pyrrolidin-3-ol [Ducati 2018]; (3R,4S)-1-[(4-amino-5,7a-dihydro-4aH-pyrrolo[3,2-d]pyrimidin-7-yl)methyl]-4-butylpyrrolidin-3-ol [Ducati 2018]; (3R,4S)-1-[(4-amino-5,7a-dihydro-4aH-pyrrolo[3,2-d]pyrimidin-7-yl)methyl]-4-ethylpyrrolidin-3-ol [Ducati 2018]; (3R,4S)-1-[(4-amino-5,7a-dihydro-4aH-pyrrolo[3,2-d]pyrimidin-7-yl)methyl]-4-methylpyrrolidin-3-ol [Ducati 2018]; (3R,4S)-1-[(4-amino-5,7a-dihydro-4aH-pyrrolo[3,2-d]pyrimidin-7-yl)methyl]-4-propylpyrrolidin-3-ol [Ducati 2018]; (3R,4S)-1-[(4-amino-5,7a-dihydro-4aH-pyrrolo[3,2-d]pyrimidin-7-yl)methyl]-4-[(butylsulfanyl)methyl]pyrrolidin-3-ol [Ducati 2018]; (3R,4S)-1-[(4-amino-5,7a-dihydro-4aH-pyrrolo[3,2-d]pyrimidin-7-yl)methyl]-4-[(cyclohexylsulfanyl)methyl]pyrrolidin-3-ol [Ducati 2018]; (3R,4S)-1-[(4-amino-5,7a-dihydro-4aH-pyrrolo[3,2-d]pyrimidin-7-yl)methyl]-4-[(hexylsulfanyl)methyl]pyrrolidin-3-ol [Ducati 2018]; (3R,4S)-1-[(4-amino-5,7a-dihydro-4aH-pyrrolo[3,2-d]pyrimidin-7-yl)methyl]-4-[(methylsulfanyl)methyl]pyrrolidin-3-ol [Ducati 2018]; (3R,4S)-1-[(4-amino-5,7a-dihydro-4aH-pyrrolo[3,2-d]pyrimidin-7-yl)methyl]-4-[(phenylsulfanyl)methyl]pyrrolidin-3-ol [Ducati 2018]; (3R,4S)-1-[(4-amino-5,7a-dihydro-4aH-pyrrolo[3,2-d]pyrimidin-7-yl)methyl]-4-[2-(hexylsulfanyl)ethyl]pyrrolidin-3-ol [Ducati 2018]; (3R,4S)-1-[(4-amino-5,7a-dihydro-4aH-pyrrolo[3,2-d]pyrimidin-7-yl)methyl]-4-[2-[2-(2-hydroxyethoxy)ethoxy]ethyl]pyrrolidin-3-ol [Ducati 2018]
Inhibitors (-) in Campylobacter jejuni subsp. jejuni: (3R,4S)-1-[(4-amino-5,7a-dihydro-4aH-pyrrolo[3,2-d]pyrimidin-7-yl)methyl]-4-[[(4-chlorophenyl)sulfanyl]methyl]pyrrolidin-3-ol [Ducati 2018]; (3R,4S)-1-[(4-amino-5,7a-dihydro-4aH-pyrrolo[3,2-d]pyrimidin-7-yl)methyl]-4-[[(pyrazin-2-yl)sulfanyl]methyl]pyrrolidin-3-ol [Ducati 2018]; (3S,4R,5R)-2-(4-amino-5,7a-dihydro-4aH-pyrrolo[3,2-d]pyrimidin-7-yl)-5-(hydroxymethyl)pyrrolidine-3,4-diol [Ducati 2018]; (3S,4R,5R)-2-[(4-amino-5,7a-dihydro-4aH-pyrrolo[3,2-d]pyrimidin-7-yl)methyl]-5-(hydroxymethyl)pyrrolidine-3,4-diol [Ducati 2018]; 3-(3-[(3S,4R)-1-[(4-amino-5,7a-dihydro-4aH-pyrrolo[3,2-d]pyrimidin-7-yl)methyl]-4-hydroxypyrrolidin-3-yl]propanoyl)benzoic acid [Ducati 2018]; 3-[3-[(2R,3R,4S,5S)-5-(4-amino-5,7a-dihydro-4aH-pyrrolo[3,2-d]pyrimidin-7-yl)-3,4-dihydroxypyrrolidin-2-yl]propanoyl]benzoic acid [Ducati 2018]; 7-(5-S-methyl-5-thio-beta-D-ribofuranosyl)-7H-pyrrolo[2,3-d]pyrimidin-4-amine [Ducati 2018]; gentamicin [Ducati 2018]; [(3S,4R)-1-[(4-amino-5,7a-dihydro-4aH-pyrrolo[3,2-d]pyrimidin-7-yl)methyl]-4-hydroxypyrrolidin-3-yl]methionine [Ducati 2018]
Ki in Campylobacter jejuni subsp. jejuni: 0.00000065 mM for (3R,4S)-1-[(4-amino-5,7a-dihydro-4aH-pyrrolo[3,2-d]pyrimidin-7-yl)methyl]-4-[(hexylsulfanyl)methyl]pyrrolidin-3-ol (at pH 7.4 and 25°C) [Ducati 2018]; 0.00000075 mM for (3R,4S)-1-[(4-amino-5,7a-dihydro-4aH-pyrrolo[3,2-d]pyrimidin-7-yl)methyl]-4-[(butylsulfanyl)methyl]pyrrolidin-3-ol (at pH 7.4 and 25°C) [Ducati 2018]; 0.0000014 mM for (3R,4S)-1-[(4-amino-5,7a-dihydro-4aH-pyrrolo[3,2-d]pyrimidin-7-yl)methyl]-4-[[(pyrazin-2-yl)sulfanyl]methyl]pyrrolidin-3-ol (at pH 7.4 and 25°C) [Ducati 2018]; 0.0000014 mM for (3R,4S)-1-[(4-amino-5,7a-dihydro-4aH-pyrrolo[3,2-d]pyrimidin-7-yl)methyl]-4-butylpyrrolidin-3-ol (at pH 7.4 and 25°C) [Ducati 2018]; 0.000002 mM for (3R,4S)-1-[(4-amino-5,7a-dihydro-4aH-pyrrolo[3,2-d]pyrimidin-7-yl)methyl]-4-[2-(hexylsulfanyl)ethyl]pyrrolidin-3-ol (at pH 7.4 and 25°C) [Ducati 2018]; 0.0000022 mM for (3R,4S)-1-[(4-amino-5,7a-dihydro-4aH-pyrrolo[3,2-d]pyrimidin-7-yl)methyl]-4-[(cyclohexylsulfanyl)methyl]pyrrolidin-3-ol (at pH 7.4 and 25°C) [Ducati 2018]; 0.0000029 mM for (3R,4S)-1-[(4-amino-5,7a-dihydro-4aH-pyrrolo[3,2-d]pyrimidin-7-yl)methyl]-4-propylpyrrolidin-3-ol (at pH 7.4 and 25°C) [Ducati 2018]; 0.0000029 mM for (3R,4S)-1-[(4-amino-5,7a-dihydro-4aH-pyrrolo[3,2-d]pyrimidin-7-yl)methyl]-4-[(methylsulfanyl)methyl]pyrrolidin-3-ol (at pH 7.4 and 25°C) [Ducati 2018]; 0.0000031 mM for (3R,4S)-1-[(4-amino-5,7a-dihydro-4aH-pyrrolo[3,2-d]pyrimidin-7-yl)methyl]-4-[[(4-chlorophenyl)sulfanyl]methyl]pyrrolidin-3-ol (at pH 7.4 and 25°C) [Ducati 2018]; 0.0000032 mM for (3R,4S)-1-[(4-amino-5,7a-dihydro-4aH-pyrrolo[3,2-d]pyrimidin-7-yl)methyl]-4-([[2-(2-hydroxyethoxy)ethyl]sulfanyl]methyl)pyrrolidin-3-ol (at pH 7.4 and 25°C) [Ducati 2018]; 0.000004 mM for (3R,4S)-1-[(4-amino-5,7a-dihydro-4aH-pyrrolo[3,2-d]pyrimidin-7-yl)methyl]-4-[(phenylsulfanyl)methyl]pyrrolidin-3-ol (at pH 7.4 and 25°C) [Ducati 2018]; 0.0000062 mM for (2S)-2-[[(4-amino-5,7a-dihydro-4aH-pyrrolo[3,2-d]pyrimidin-7-yl)methyl]amino]octan-1-ol (at pH 7.4 and 25°C) [Ducati 2018]; 0.00001 mM for (3R,4S)-1-[(4-amino-5,7a-dihydro-4aH-pyrrolo[3,2-d]pyrimidin-7-yl)methyl]-4-ethylpyrrolidin-3-ol (at pH 7.4 and 25°C) [Ducati 2018]; 0.000014 mM for (2S,3S,4R,5S)-2-(4-amino-5,7a-dihydro-4aH-pyrrolo[3,2-d]pyrimidin-7-yl)-5-[(methylsulfanyl)methyl]pyrrolidine-3,4-diol (at pH 7.4 and 25°C) [Ducati 2018]; 0.000019 mM for (3R,4S)-1-[(4-amino-5,7a-dihydro-4aH-pyrrolo[3,2-d]pyrimidin-7-yl)methyl]-4-(adamant-1-yl)sulfanyl]methyl]pyrrolidin-3-ol (at pH 7.4 and 25°C) [Ducati 2018]
Ki in Campylobacter jejuni subsp. jejuni: 0.000024 mM for [(3S,4R)-1-[(4-amino-5,7a-dihydro-4aH-pyrrolo[3,2-d]pyrimidin-7-yl)methyl]-4-hydroxypyrrolidin-3-yl]methionine (at pH 7.4 and 25°C) [Ducati 2018]; 0.000028 mM for (2S,3S,4R,5S)-2-(4-amino-5,7a-dihydro-4aH-pyrrolo[3,2-d]pyrimidin-7-yl)-5-[[(4-chlorophenyl)sulfanyl]methyl]pyrrolidine-3,4-diol (at pH 7.4 and 25°C) [Ducati 2018]; 0.000055 mM for (3R,4S)-1-[(4-amino-5,7a-dihydro-4aH-pyrrolo[3,2-d]pyrimidin-7-yl)methyl]-4-methylpyrrolidin-3-ol (at pH 7.4 and 25°C) [Ducati 2018]; 0.000106 mM for 3-(3-[(3S,4R)-1-[(4-amino-5,7a-dihydro-4aH-pyrrolo[3,2-d]pyrimidin-7-yl)methyl]-4-hydroxypyrrolidin-3-yl]propanoyl)benzoic acid (at pH 7.4 and 25°C) [Ducati 2018]; 0.000216 mM for (2R)-2-[[(4-amino-5,7a-dihydro-4aH-pyrrolo[3,2-d]pyrimidin-7-yl)methyl]amino]-3-(methylsulfanyl)propan-1-ol (at pH 7.4 and 25°C) [Ducati 2018]; 0.000422 mM for (2S,3S,4R,5S)-2-(4-amino-5,7a-dihydro-4aH-pyrrolo[3,2-d]pyrimidin-7-yl)-5-[[(naphthalen-1-yl)sulfanyl]methyl]pyrrolidine-3,4-diol (at pH 7.4 and 25°C) [Ducati 2018]; 0.000946 mM for (2R)-2-[[(4-amino-5,7a-dihydro-4aH-pyrrolo[3,2-d]pyrimidin-7-yl)methyl]amino]-3-[(pyrazin-2-yl)sulfanyl]propan-1-ol (at pH 7.4 and 25°C) [Ducati 2018]; 0.0017 mM for (3R,4S)-1-[(4-amino-5,7a-dihydro-4aH-pyrrolo[3,2-d]pyrimidin-7-yl)methyl]-4-[2-[2-(2-hydroxyethoxy)ethoxy]ethyl]pyrrolidin-3-ol (at pH 7.4 and 25°C) [Ducati 2018]; 0.0026 mM for (3R,4R)-1-[(4-amino-5,7a-dihydro-4aH-pyrrolo[3,2-d]pyrimidin-7-yl)methyl]-4-(hydroxymethyl)pyrrolidin-3-ol (at pH 7.4 and 25°C) [Ducati 2018]; 0.0027 mM for 3-[3-[(2R,3R,4S,5S)-5-(4-amino-5,7a-dihydro-4aH-pyrrolo[3,2-d]pyrimidin-7-yl)-3,4-dihydroxypyrrolidin-2-yl]propanoyl]benzoic acid (at pH 7.4 and 25°C) [Ducati 2018]; 0.013 mM for (3S,4R,5R)-2-[(4-amino-5,7a-dihydro-4aH-pyrrolo[3,2-d]pyrimidin-7-yl)methyl]-5-(hydroxymethyl)pyrrolidine-3,4-diol (at pH 7.4 and 25°C) [Ducati 2018]; 0.014 mM for (3S,4R,5R)-2-(4-amino-5,7a-dihydro-4aH-pyrrolo[3,2-d]pyrimidin-7-yl)-5-(hydroxymethyl)pyrrolidine-3,4-diol (at pH 7.4 and 25°C) [Ducati 2018]; 0.022 mM for 7-(5-S-methyl-5-thio-beta-D-ribofuranosyl)-7H-pyrrolo[2,3-d]pyrimidin-4-amine (at pH 7.4 and 25°C) [Ducati 2018]
IC50 in Campylobacter jejuni subsp. jejuni: 0.0021 mM for gentamicin (at pH 7.4 and 25°C) [Ducati 2018]
KM in Campylobacter jejuni subsp. jejuni: 0.0035 mM for 6-amino-6-deoxyfutalosine (at pH 7.4 and 25°C) [Ducati 2018]; 0.0071 mM for 5'-methylthioadenosine (at pH 7.4 and 25°C) [Ducati 2018]; 0.0075 mM for adenosine (at pH 7.4 and 25°C) [Ducati 2018]; 0.0122 mM for S-5'-adenosyl-L-homocysteine (at pH 7.4 and 25°C) [Ducati 2018]; 0.0214 mM for 5'-deoxyadenosine (at pH 7.4 and 25°C) [Ducati 2018]
kcat in Campylobacter jejuni subsp. jejuni: 0.27 s-1 for 6-amino-6-deoxyfutalosine (at pH 7.4 and 25°C) [Ducati 2018]; 0.3 s-1 for adenosine (at pH 7.4 and 25°C) [Ducati 2018]; 0.55 s-1 for S-5'-adenosyl-L-homocysteine (at pH 7.4 and 25°C) [Ducati 2018]; 0.8 s-1 for 5'-methylthioadenosine (at pH 7.4 and 25°C) [Ducati 2018]; 0.92 s-1 for 5'-deoxyadenosine (at pH 7.4 and 25°C) [Ducati 2018]
kcat/KM in Campylobacter jejuni subsp. jejuni: 40 mM-1 s-1 for adenosine (at pH 7.4 and 25°C) [Ducati 2018]; 43 mM-1 s-1 for 5'-deoxyadenosine (at pH 7.4 and 25°C) [Ducati 2018]; 46 mM-1 s-1 for S-5'-adenosyl-L-homocysteine (at pH 7.4 and 25°C) [Ducati 2018]; 78 mM-1 s-1 for 6-amino-6-deoxyfutalosine (at pH 7.4 and 25°C) [Ducati 2018]; 113 mM-1 s-1 for 5'-methylthioadenosine (at pH 7.4 and 25°C) [Ducati 2018]
Crystal structure in Campylobacter jejuni subsp. jejuni: free enzyme or in complex with inhibitors, sitting drop vapor diffusion method [Ducati 2018]
Cloning in Campylobacter jejuni subsp. jejuni: expressed in Escherichia coli BL21(DE3) cells [Ducati 2018]
Purification in Campylobacter jejuni subsp. jejuni: Ni-NTA column chromatography [Ducati 2018]
Names used in Campylobacter jejuni subsp. jejuni: 5'-methylthioadenosine nucleosidase [Ducati 2018]; MTAN [Ducati 2018]

Protein in Thermus thermophilus: mqnB (Q5SKT7) [Hiratsuka 2008, Li 2011]; studied in [Hiratsuka 2009]
Natural substrates and products in Thermus thermophilus: futalosine + H2O -> dehypoxanthine futalosine + hypoxanthine [Hiratsuka 2009]
Substrates and products in Thermus thermophilus: futalosine + H2O -> dehypoxanthine futalosine + hypoxanthine [Hiratsuka 2008, Li 2011]; futalosine + H2O -> dehypoxanthine futalosine + hypoxanthine (TTHA0556 is absolutely specific for futalosine and shows no no activity with diverse other structurally related nucleotides and nucleosides, overview) [Hiratsuka 2009]
Cofactors in Thermus thermophilus: no cofactor required [Hiratsuka 2009]
Metals and ions in Thermus thermophilus: the enzyme activity is not affected by 1 mM of EDTA, Pb2+, Fe2+, Mg2+, Ba2+, Co2+, Zn2+, Ca2+, Ni2+, Cu2+, and Mn2+ [Hiratsuka 2009]
Inhibitors (-) in Thermus thermophilus: hypoxanthine (product inhibition) [Hiratsuka 2009]
Ki in Thermus thermophilus: 1.1 mM for hypoxanthine (pH 4.5, 80°C) [Hiratsuka 2009]
KM in Thermus thermophilus: 0.154 mM for futalosine (pH 4.5, 80°C) [Hiratsuka 2009]
kcat in Thermus thermophilus: 1.02 s-1 for futalosine (pH 4.5, 80°C) [Hiratsuka 2009]
Specific activity in Thermus thermophilus: recombinant MBP-fusion and detagged enzymes show similar activities [Hiratsuka 2009]
Function in Thermus thermophilus: metabolism (the enzyme catalyzes the second step of the futalosine pathway starting from chorismate, alternative to the menaquinone pathway, overview) [Hiratsuka 2009]
Subunits in Thermus thermophilus: homotetramer (4 * 23800, detagged recombinant TTHA0556, SDS-PAGE, 4 * 66300, recombinant MBP-fusion TTHA0556, SDS-PAGE) [Hiratsuka 2009]; quarternary structure, overview [Hiratsuka 2009]
Molecular weight in Thermus thermophilus: 23800 Da (4 * 23800, detagged recombinant TTHA0556, SDS-PAGE, 4 * 66300, recombinant MBP-fusion TTHA0556, SDS-PAGE) [Hiratsuka 2009]; 66300 Da (4 * 23800, detagged recombinant TTHA0556, SDS-PAGE, 4 * 66300, recombinant MBP-fusion TTHA0556, SDS-PAGE) [Hiratsuka 2009]; 220000 Da (recombinant MBP-fusion TTHA0556, gel filtration) [Hiratsuka 2009]
pH optimum in Thermus thermophilus: 4.5 [Hiratsuka 2009]
pH range in Thermus thermophilus: 3-9 [Hiratsuka 2009]
Temperature optimum in Thermus thermophilus: 80 °C [Hiratsuka 2009]
Cloning in Thermus thermophilus: expression of maltose-binding protein fusion enzyme in Escherichia coli [Hiratsuka 2009]
Purification in Thermus thermophilus: recombinant maltose-binding protein fusion enzyme from Escherichia coli by amylose affinity chromatography and cleavage of the tag by Factor Xa [Hiratsuka 2009]
Names used in Thermus thermophilus: MqnB [Hiratsuka 2009, Li 2011]; TTHA0556 [Hiratsuka 2009]; futalosine nucleosidase [Li 2011]

Protein in Streptomyces coelicolor: mqnB (Q9KXN0) [Hiratsuka 2008, Li 2011]; studied in [Arakawa 2011, Joshi 2018]
Natural substrates and products in Streptomyces coelicolor: futalosine + H2O -> dehypoxanthine futalosine + hypoxanthine [Joshi 2018]
Substrates and products in Streptomyces coelicolor: futalosine + H2O -> dehypoxanthine futalosine + hypoxanthine [Hiratsuka 2008, Arakawa 2011, Li 2011]; no activity with aminodeoxyfutalosine [Arakawa 2011]
Variants in Streptomyces coelicolor: strain lacking the activity accumulates futalosine. Recombinant expression does not result in an active enzyme [Hiratsuka 2008]
Names used in Streptomyces coelicolor: MqnB [Arakawa 2011, Li 2011, Joshi 2018]; futalosine nucleosidase [Li 2011, Joshi 2018]

Protein in Campylobacter jejuni: studied in [Li 2011]
Substrates and products in Campylobacter jejuni: 6-amino-6-deoxyfutalosine + H2O -> dehypoxanthine futalosine + adenine [Li 2011]
KM in Campylobacter jejuni: 0.00103 mM for 6-amino-6-deoxyfutalosine (at pH 7.0 and 25°C) [Li 2011]
kcat in Campylobacter jejuni: 0.53 s-1 for 6-amino-6-deoxyfutalosine (at pH 7.0 and 25°C) [Li 2011]
Cloning in Campylobacter jejuni: expressed in Escherichia coli BL21(DE3) cells [Li 2011]
Purification in Campylobacter jejuni: Sepharose column chromatography [Li 2011]
Names used in Campylobacter jejuni: 5'-methylthioadenosine nucleosidase [Li 2011]; MTAN [Li 2011]

Protein in Campylobacter jejuni subsp. jejuni ATCC 700819: pfs (Q0PC20) [Ducati 2018]
Substrates and products in Campylobacter jejuni subsp. jejuni ATCC 700819: 5'-deoxyadenosine + H2O -> ? [Ducati 2018]; 5'-methylthioadenosine + H2O -> ? [Ducati 2018]; 6-amino-6-deoxyfutalosine + H2O -> dehypoxanthine futalosine + adenine [Ducati 2018]; adenosine + H2O -> ? [Ducati 2018]; S-5'-adenosyl-L-homocysteine + H2O -> ? [Ducati 2018]

Protein in Helicobacter pylori: studied in [Arakawa 2011]
Substrates and products in Helicobacter pylori: aminodeoxyfutalosine + H2O -> dehypoxanthine futalosine + adenine [Arakawa 2011]
Application in Helicobacter pylori: medicine (MqnB in Helicobacter pylori is an attractive target for the development of specific anti-Helicobacter pylori drugs) [Arakawa 2011]
Names used in Helicobacter pylori: MqnB [Arakawa 2011]

Protein in Acidothermus cellulolyticus: studied in [Arakawa 2011]
Substrates and products in Acidothermus cellulolyticus: futalosine + H2O -> dehypoxanthine futalosine + hypoxanthine [Arakawa 2011]
Names used in Acidothermus cellulolyticus: MqnB [Arakawa 2011]

Protein in Thermus thermophilus HB8 / ATCC 27634 / DSM 579: mqnB (Q5SKT7) [Hiratsuka 2008]
Substrates and products in Thermus thermophilus HB8 / ATCC 27634 / DSM 579: futalosine + H2O -> dehypoxanthine futalosine + hypoxanthine [Hiratsuka 2008]

Protein in Campylobacter jejuni NCTC 11168: studied in [Li 2011]
Substrates and products in Campylobacter jejuni NCTC 11168: 6-amino-6-deoxyfutalosine + H2O -> dehypoxanthine futalosine + adenine [Li 2011]

Protein in no activity in Helicobacter pylori strain 26695: studied in [Kim 2014]

Protein in no activity in Campylobacter jejuni: studied in [Goble 2013]

Organism in Chlamydia trachomatis: no activity in [Barta 2014]

References:
[Hiratsuka 2008] Hiratsuka, T.; Furihata, K.; Ishikawa, J.; Yamashita, H.; Itoh, N.; Seto, H.; Dairi, T. An alternative menaquinone biosynthetic pathway operating in microorganisms (2008), Science, 321, 1670-1673.
[Hiratsuka 2009] Hiratsuka, T.; Itoh, N.; Seto, H.; Dairi, T. Enzymatic properties of futalosine hydrolase, an enzyme essential to a newly identified menaquinone biosynthetic pathway (2009), Biosci. Biotechnol. Biochem., 73, 1137-1141.
[Arakawa 2011] Arakawa, C.; Kuratsu, M.; Furihata, K.; Hiratsuka, T.; Itoh, N.; Seto, H.; Dairi, T. Diversity of the early step of the futalosine pathway (2011), Antimicrob. Agents Chemother., 55, 913-916.
[Li 2011] Li, X.; Apel, D.; Gaynor, E.C.; Tanner, M.E. 5'-methylthioadenosine nucleosidase is implicated in playing a key role in a modified futalosine pathway for menaquinone biosynthesis in Campylobacter jejuni (2011), J. Biol. Chem., 286, 19392-19398.
[Kim 2014] Kim, R.Q.; Offen, W.A.; Davies, G.J.; Stubbs, K.A. Structural enzymology of Helicobacter pylori methylthioadenosine nucleosidase in the futalosine pathway (2014), Acta Crystallogr. Sect. D, 70, 177-185.
[Goble 2013] Goble, A.M.; Toro, R.; Li, X.; Ornelas, A.; Fan, H.; Eswaramoorthy, S.; Patskovsky, Y.; Hillerich, B.; Seidel, R.; Sali, A.; Shoichet, B.K.; Almo, S.C.; Swaminathan, S.; Tanner, M.E.; Raushel, F.M. Deamination of 6-aminodeoxyfutalosine in menaquinone biosynthesis by distantly related enzymes (2013), Biochemistry, 52, 6525-6536.
[Barta 2014] Barta, M.L.; Thomas, K.; Yuan, H.; Lovell, S.; Battaile, K.P.; Schramm, V.L.; Hefty, P.S. Structural and biochemical characterization of Chlamydia trachomatis hypothetical protein CT263 supports that menaquinone synthesis occurs through the futalosine pathway (2014), J. Biol. Chem., 289, 32214-32229.
[Ducati 2018] Ducati, R.G.; Harijan, R.K.; Cameron, S.A.; Tyler, P.C.; Evans, G.B.; Schramm, V.L. Transition-state analogues of Campylobacter jejuni 5'-methylthioadenosine nucleosidase (2018), ACS Chem. Biol., 13, 3173-3183 .
[Joshi 2018] Joshi, S.; Fedoseyenko, D.; Mahanta, N.; Manion, H.; Naseem, S.; Dairi, T.; Begley, T. Novel enzymology in futalosine-dependent menaquinone biosynthesis (2018), Curr. Opin. Chem. Biol., 47, 134-141 .